Caption: Summary of metabolic pathways of the DFC involved in glucose lipid metabolism and amino acid metabolism. Pyruvate and glycolysis/glycolysis pathways are the main pathways regulating glucose metabolism and energy metabolism, and the lactate produced by this pathway can be converted to other short-chain fatty acids such as propionic acid and butyric acid. The alanine, aspartate, and glutamate pathways produce pyruvate and gibberellic acid, respectively, which participate in the citric acid cycle for energy production, with gibberellic acid, citric acid, and succinic acid being intermediates of the TCA cycle. Note Red = upregulated metabolites; Blue = downregulated metabolites
Paper: Exploring the effects of the dietary fiber compound mediated by a longevity dietary pattern on antioxidation, characteristic bacterial genera, and metabolites based on fecal metabolomics. Fengcui Shi, et al. Nutr Metab (Lond). 2024;21(NA). PMC10993571, F8
Pathway figure: Metabolic pathways of the DFC involved in glucose lipid metabolism and amino acid metabolism
